Ortholog: F-box protein 15
KEGG ortholog K10298
Symbol: FBXO15

Functional classification
  Ubiquitin system > Ubiquitin ligases (E3) > Multi subunit Ring-finger type E3 > SCF complex > Target recognizing subunit (F-box)

Genes in model organisms
  Homo sapiens (human): FBXO15
  Mus musculus (house mouse): Fbxo15
  Rattus norvegicus (rat): Fbxo15

References
  Tokuzawa Y et al. Fbx15 is a novel target of Oct3/4 but is dispensable for embryonic stem cell self-renewal and mouse development. Mol Cell Biol 23:2699-708 (2003) doi:10.1128/MCB.23.8.2699-2708.2003
